Caspeta2012 - Genome-scale metabolic network of Pichia stipitis (iSS884) (BioModels MODEL1507180022): genome-scale metabolic model of Scheffersomyces stipitis
Caspeta2012 - Genome-scale metabolic network of Pichia stipitis (iSS884)
This model is described in the article:
Genome-scale metabolic reconstructions of Pichia stipitis and Pichia pastoris and in silico evaluation of their potentials.
Caspeta L, Shoaie S, Agren R, Nookaew I, Nielsen J.
BACKGROUND: Pichia stipitis and Pichia pastoris have long been investigated due to their native abilities to metabolize every sugar from lignocellulose and to modulate methanol consumption, respectively. The latter has been driving the production of several recombinant proteins. As a result, significant advances in their biochemical knowledge, as well as in genetic engineering and fermentation methods have been generated. The release of their genome sequences has allowed systems level research. RESULTS: In this work, genome-scale metabolic models (GEMs) of P. stipitis (iSS884) and P. pastoris (iLC915) were reconstructed. iSS884 includes 1332 reactions, 922 metabolites, and 4 compartments. iLC915 contains 1423 reactions, 899 metabolites, and 7 compartments. Compared with the previous GEMs of P. pastoris, PpaMBEL1254 and iPP668, iLC915 contains more genes and metabolic functions, as well as improved predictive capabilities. Simulations of physiological responses for the growth of both yeasts on selected carbon sources using iSS884 and iLC915 closely reproduced the experimental data. Additionally, the iSS884 model was used to predict ethanol production from xylose at different oxygen uptake rates. Simulations with iLC915 closely reproduced the effect of oxygen uptake rate on physiological states of P. pastoris expressing a recombinant protein. The potential of P. stipitis for the conversion of xylose and glucose into ethanol using reactors in series, and of P. pastoris to produc

The model has 1333 reactions, 1243 metabolites and 884 genes. Metabolites by compartment: cytosol 817, mitochondria 284, peroxisome 80, extracellular 62.

Subsystems (reactions, genes):
- Reactions with no subsystem: 1086, 806
- Transport reactions: 192, 85
- Exchange and demand reactions: 55, 0

Biomass reaction Biomass formation: 0.078 AMP_C10H14N5O7P + 0.496 L-Alanine_C3H7NO2 + 0.447 L-Glutamate_C5H9NO4 + 0.1 L-Aspartate_C4H7NO4 + 0.1783 L-Arginine_C6H14N4O2 + 0.0719 L-Asparagine_C4H8N2O3 + 0.447 L-Glutamine_C5H10N2O3 + 0.0258 L-Ornithine_C5H12N2O2 + 0.141 L-Proline_C5H9NO2 + 0.2 L-Lysine_C6H14N2O2 + 0.186 Glycine_C2H5NO2 + 0.166 L-Valine_C5H11NO2 + 0.0799 L-Leucine_C6H13NO2 + 0.138 L-Isoleucine_C6H13NO2 + 0.0315 L-Phenylalanine_C9H11NO2 + 0.033 L-Tyrosine_C9H11NO3 + 0.1359 L-Serine_C3H7NO3 + 0.0483 L-Tryptophan_C11H12N2O2 + 0.128 L-Threonine_C4H9NO3 + 0.0415 L-Cysteine_C3H7NO2S + 0.1577 L-Methionine_C5H11NO2S + 0.05469 GMP_C10H14N5O8P + 0.0063 dGMP_C10H14N5O7P + 0.009 dAMP_C10H14N5O6P + 0.0781 UMP_C9H13N2O9P + 0.0545 CMP_C9H14N3O8P + 0.0063 dCMP_C9H14N3O7P + 0.009 dTMP_C10H15N2O8P + 0.0179 (9Z,12Z,15Z)-Octadecatrienoic acid_C18H30O2 + 0.143 L-Histidine_C6H9N3O2 + 0.0119 Hexadecanoic acid_C16H32O2 + 0.0029 Octadecanoic acid_C18H36O2 + 0.0043 (9Z)-Hexadecenoic acid_C16H30O2 + 0.0199 (9Z)-Octadecenoic acid_C18H34O2 + 0.0218 (9Z,12Z)-Octadecadienoic acid_C18H32O2 + 0.001 1,2-Diacyl-sn-glycerol 3-phosphate_C5H7O8PR2 + 0.001 Phosphatidylserine_C8H12NO10PR2 + 0.002 Cardiolipin_C13H18O17P2R4 + 0.064 Phosphatidylethanolamine_C7H12NO8PR2 + 39.92 ATP_C10H16N5O13P3 + 0.116 Phosphatidylcholine_C10H18NO8PR2 + 0.003 1-Phosphatidyl-D-myo-inositol_C11H17O13PR2 + 39.92 H2O_H2O + 0.002 Zymosterol_C27H44O + 0.0388 Ergosterol_C28H44O + 0.0007 Episterol_C28H46O + 0.0007 Fecosterol_C28H46O + 0.0002 Lanosterol_C30H50O + 1.798 1,3-beta-D-Glucan + 0.0102 alpha,alpha-Trehalose_C12H22O11 + 0.178 Glycogen_C24H42O21 => 39.92 ADP_C10H15N5O10P2 + 39.92 Orthophosphate_H3PO4 + Biomass